Thiamine metabolism in an organism that the file does not name
Subsystem of OptFlux repository model iCyp752, a genome-scale metabolic model of an organism that the file does not name. It holds 4 reactions and 4 genes.
The model file names no subsystems; reactions are grouped by the subsystem or pathway that their identifiers have in BiGG, VMH, KEGG or MetaCyc, so a group may be only a fragment of its pathway.

- Pyruvate + H+ + Glyceraldehyde3-phosphate -> CO2 + 1-deoxy-D-xylulose5-phosphate in the cytosol. 1-Deoxy-D-xylulose-5-phosphate pyruvate-lyase (carboxylating) (EC 2.2.1.7), encoded by PCC8801_0471.
- H+ + 4-Methyl-5--2-phosphoethyl-thiazole + 4-Amino-2-methyl-5-diphosphomethylpyrimidine -> PPi + Thiamine phosphate in the cytosol. 2-Methyl-4-amino-5-hydroxymethylpyrimidine-diphosphate:4-methyl-5- (EC 2.5.1.3), encoded by PCC8801_3432.
- ATP + Thiamine phosphate -> ADP + TPP in the cytosol. ATP:thiamin-phosphate phosphotransferase (EC 2.7.4.16), encoded by PCC8801_2839.
- H2O + TPP -> H+ + Phosphate + Thiamine phosphate in the cytosol. TPP phosphohydrolase (EC 3.6.1.15), encoded by PCC8801_1366.